DMA1 (SGD:S000001157)
GO-CAM causal activity model. Organism: Saccharomyces cerevisiae S288C.

Annotated activities:
- DMA1 acts in cellular bud neck septin ring organization [genetic interaction: PMID 22570619]
- DMA1 acts in ubiquitin-dependent protein catabolic process [genetic interaction: PMID 21562220]
- DMA1 acts in establishment of mitotic spindle orientation [genetic interaction: PMID 22570619]
- DMA1 acts in septin ring assembly [genetic interaction: PMID 15146058]
- DMA1 acts in mitotic spindle orientation checkpoint signaling [genetic interaction: PMID 15146058]
- DMA1 acts in regulation of formin-nucleated actin cable assembly [physical interaction: PMID 27449057]
- DMA1 acts in protein localization to bud neck [genetic interaction: PMID 22570619]
- DMA1 acts in protein autoubiquitination [direct assay: PMID 18202552]
- DMA1 acts in protein ubiquitination (input PCL1) [direct assay: PMID 23264631]
- DMA1 has ubiquitin-protein transferase activity [mutant phenotype: PMID 18202552]
- DMA1 has zinc ion binding [automatically integrated combinatorial: PMID 30358795]
Other statements:
- DMA1 (located in cytoplasm) [high throughput direct assay: PMID 11914276]